Text mining of the figure suggests these Homo sapiens genes: CDC25A, RBX1, ZER1, ELOC, ELOB
Text mining of the figure suggests these Mus musculus genes: Cdc25a, Rbx1, Zer1, Eloc, Elob, pr

Caption: Evading growth suppressors. Unlike normal cells, where the growth and proliferation are tightly controlled, cells expressing HPV oncoproteins act to evade the key tumour suppressors pRB and p53. HPV-E7 can associate with pRB and inactivate the repressive function of the pRB/E2F transcription complex, leading to the expression of S-phase genes (cell cycle regulators, including cdc25a, cyclin E and A and replication enzymes and others) in otherwise cell cycle-exited and differentiating keratinocytes, leading to re-entry to the S phase. Further, high-risk E7 can downregulate pRB via proteasomal degradation via the cullin-2 ubiquitin ligase complex. HPV-16 E7 associates with cdk inhibitors p21Cip1 and p27Kip1, abrogates the inhibition of cdk2 activity and enhances the transcriptional activation of cdc25a, leading to the dephosphorylation of inhibitory phosphorylation in cdk-2/cyclin E/A. This leads to activation of the p53 tumour suppressor; however, high-risk E6 can inactivate and degrade p53 via the ubiquitin proteasome pathway involving the E6AP ubiquitin ligase complex. ub—ubiquitin and pp—2-25 residue peptides.
Paper: The Not-So-Good, the Bad and the Ugly: HPV E5, E6 and E7 Oncoproteins in the Orchestration of Carcinogenesis. Om Basukala, et al. Viruses. 2021 Oct;13(10):1892. PMC8541208, F4
Pathway figure: Not-So-Good, the Bad and the Ugly: HPV E5, E6 and E7 Oncoproteins in the Orchestration of Carcinogenesis
